Vegfa: innate immunity interactions
Curated in InnateDB. Organism: Mus musculus.

Sparc interacts with Vegfa (physical association). anti bait coimmunoprecipitation, eye, PMID 16453023